oryzalexin A, B, and C biosynthesis (MetaCyc pathway; reactions matched in BKMS-react)

1. oryzalexin D + NAD+ = oryzalexin A + NADH + H+
   enzyme:  (EC 1.1.1); momilactone-A synthase (EC 1.1.1.295)
   note: natural substrates
   ids: MetaCyc RXN-15464_WOP; BRENDA BS439803
2. oryzalexin D + NADP+ = oryzalexin A + NADPH + H+
   enzyme:  (EC 1.1.1)
   note: natural substrates
   ids: MetaCyc RXN-15464
3. oryzalexin D + NADP+ = oryzalexin B + NADPH + H+
   enzyme:  (EC 1.1.1)
   note: natural substrates
   ids: MetaCyc RXN-15466
4. oryzalexin D + NAD+ = oryzalexin B + NADH + H+
   enzyme:  (EC 1.1.1)
   note: natural substrates
   ids: MetaCyc RXN-15466_WOP
5. oryzalexin A + NADP+ = oryzalexin C + NADPH + H+
   enzyme:  (EC 1.1.1)
   note: natural substrates
   ids: MetaCyc RXN-15467
6. oryzalexin A + NAD+ = oryzalexin C + NADH + H+
   enzyme:  (EC 1.1.1)
   note: natural substrates
   ids: MetaCyc RXN-15467_WOP
7. oryzalexin B + NADP+ = oryzalexin C + NADPH + H+
   enzyme:  (EC 1.1.1)
   note: natural substrates
   ids: MetaCyc RXN-15465
8. oryzalexin B + NAD+ = oryzalexin C + NADH + H+
   enzyme:  (EC 1.1.1)
   note: natural substrates
   ids: MetaCyc RXN-15465_WOP
Gene names in square brackets are Swiss-Prot proteins with that EC number.